Is there a role for HSF1 in viral infections?
Is there a role for HSF1 in viral infections?. Antonia Reyes, et al. FEBS Open Bio. 2022 Jun;12(6):1112-1124. PMC9157408, F1

HSF1 activation. HSF1 is usually present in the cell in an inactivated form. Inactivation of HSF1 occurs mainly by three mechanisms: (1a) HSP90 binding to HSF1, (1b) HSF1 stabilization through the formation of a leucine zipper structure within the protein (red lines), or (1c) through post‐transcriptional modifications, such as acetylation, sumoylation, and phosphorylation. (2) HSF1 is activated when an increase in misfolded proteins occurs in the cell, such as after heat shock (increased environmental temperature). HSF1 activation involves the release of monomeric HSF1 from chaperones, such as HSP20 and HSP90 (3a). Once activated, HSF1 monomers interact together to form a trimer that is stabilized by leucine zippers (red lines) (3b) and is phosphorylated by the calcium/calmodulin‐dependent protein kinase II gamma (CaMKIIγ). (4) HSPs act as molecular chaperones for the correct folding of numerous proteins in the cell. (5) HSF1 binds to DNA sequences in the genome, namely heat shock elements (HSE) in the promoters of genes encoding for heat shock responses, such as heat shock proteins (HSPs) promoting their transcription. HSF1 also promotes the transcription of genes involved in the regulation of apoptosis, DNA repair, modulation of drug resistance, unfolded protein response (UPR) at the endoplasmic reticulum, autophagy, and oxidative stress, among others. (6) Acetylation (blue circles) of HSF1 at Lys80 destabilizes its interaction with the DNA. HSP40 together with HSP70 bind to specific sites in HSF1 monomers leading to a destabilization of the trimer. (7) Excess HSF1 is degraded through the SCFβ‐TrCP pathway, and only a basal amount of inactive HSF1 remains in the cell.
